Pathway figure: Alphaherpesvirus-mediated innate immune evasion
Paper: Host Innate Immune Response and Viral Immune Evasion During Alphaherpesvirus Infection. Krystal K. Lum, et al. Curr Issues Mol Biol. ;42:635-686. PMC8301600, F2
Text mining of the figure suggests these Homo sapiens genes: IFI16, DHX9, CGAS, PUS3, AIM2, CASP1, IRF3, TBK1, TLR1, TLR2, MYD88, IFNAR1
Text mining of the figure suggests these Mus musculus genes: Dhx9, Cgas, Pus3, Aim2, Casp1, Irf3, Tbk1, Tlr1, Tlr2, Myd88, Ifnar1

Caption: Signal transduction can be inhibited via inactivation (left), or degradation (right) of immune response components. (1) At the plasma membrane, IFNAR1 and TLR2-recruited MyD88 can be targeted for proteasomal degradation. (2a) Cytosolic DNA sensors IFI16 and cGAS are inhibited by direct binding. (2b) In the nucleus, ND10 body components and IFI16 are targeted for proteasomal degradation via HSV-1 ICP0. Upon activation of the STING-TBK-1-IRF3 pathway, (3a) STING, TBK-1, IRF3, and NF-κB p65 are inhibited by alphaherpesvirus proteins via binding. (3b) Additionally, IRF3 and NF-κB p50 can be targeted for degradation. (3c) IRF3 can also be atypically phosphorylated, preventing proper dimerization and nuclear translocation. (3d) HSV-1 ICP0 can also sequester IRF3 into nuclear puncta, preventing its transcriptional activity. (4) Degradation can occur at the RNA level (e.g., ISG transcripts ZAP, viperin, IFI16, cGAS). (5) Sensors AIM2, RIG-I, and MDA5 can be inhibited by binding of HSV-1 proteins.
